YGP1 (SGD:S000005104)
Organism: Saccharomyces cerevisiae S288C
Type: Gene Ontology causal activity model

Annotated activities:
- YGP1 has no recorded molecular function [GO_REF:0000015]
- YGP1 acts in cell wall assembly [PMID 10234784]
Other statements:
- YGP1 (located in extracellular region) [PMID 19129178]